Metabolic interplay between AML cells and the bone marrow niche
Intrinsic and niche-dependent metabolic regulation of haematopoietic stem cells and implications for leukaemogenesis. Ayşegül Erdem, et al. Nat Cell Biol. 2026 Mar;28(3). PMC12977980, F3

Bone marrow MSCs (top left) engage in mitochondria and metabolite exchange with AML cells and influence metabolic signalling pathways through the CXCL12/CXCR4 axis. Acetate secreted by MSCs is used to fuel the TCA cycle in AML cells, while GSH provided by MSCs neutralizes ROS, by-products of a hyper-active AML cell mitochondrial metabolism. Mito-transfer refers to the transfer of mitochondria from MSCs to leukaemic cells, increasing their OXPHOS activity. Aspartate and taurine secreted by MSCs support nucleotide synthesis and glycolytic activity in AML cells, respectively. Adipocytes (top right) contribute to the niche by releasing growth factors and FFAs in response to leukaemic stimuli; these FFAs are taken up via CD36 transporters to fuel the TCA cycle and mitochondrial OXPHOS in AML cells. Overexpression of FABP4 in AML cells governs fatty acid uptake from adipocytes. Osteoblasts express JAGGED-1 and adhere to AML cells via N-cadherin (bottom left), and AML progression is further supported by osteoblastic HTR1B, activated by AML-secreted kynurenine. Kynurenine induces a proinflammatory state in osteoblasts leading to serum amyloid A (SAA) production, which enhances indolamine-2,3-dioxygenase (IDO1) expression in AML cells, establishing a positive feedback loop that promotes leukaemia. Leukaemic cells close to osteoblasts exhibit high NADH levels and glycolytic activity. In addition, AML cells in the endosteal niche show high NADPH levels regulated by the folate cycle enzyme methylenetetrahydrofolate dehydrogenase 1 (MTHFD1). Metabolic interactions between AML cells and ECs (bottom right) remain largely unknown. AML engraftment induces hypoxia and affects bone marrow ECs by activating pro-angiogenic pathways and upregulating hypoxia responses and NADPH oxidase (NOX4), increasing NO levels in the bone marrow microenvironment

Possible Homo sapiens genes, matched automatically to the figure's text: MSC, CXCL12, CXCR4, NOTCH1, CDH2, HTR1B, NOX4, MTHFD1, IDO1, FABP4, CD36
